charged multivesicular body protein 1
KEGG ortholog K12197
Symbol: CHMP1, VPS46, DID2

## Pathways
- Virion - Hepatitis viruses (map03272)
- Endocytosis (map04144)
- Necroptosis (map04217)

## Diseases
- Pontocerebellar hypoplasia (H00897)

## Functional classification
- KEGG Orthology (KO) > Brite Hierarchies > Protein families: genetic information processing > Membrane trafficking
- KEGG Orthology (KO) > Brite Hierarchies > Protein families: signaling and cellular processes > Exosome
- Membrane trafficking > Endosome - Lysosome transport > Endosomal sorting complexes required for transport (ESCRT) > ESCRT-III complex
- Exosome > Exosomal proteins > Exosomal proteins of haemopoietic cells  (B-cell, T-cell, DC-cell, reticulocyte, and mast cell)
- Exosome > Exosomal proteins > Exosomal proteins of other body fluids (saliva and urine)
- Exosome > Exosomal proteins > Exosomal proteins of colorectal cancer cells

## Genes in model organisms
- Homo sapiens (human): CHMP1A, CHMP1B
- Mus musculus (house mouse): Chmp1a, Chmp1b2, Chmp1b
- Drosophila melanogaster (fruit fly): Chmp1
- Caenorhabditis elegans (nematode): did-2
- Saccharomyces cerevisiae (budding yeast): DID2
- Arabidopsis thaliana (thale cress): VPS46.1, VPS46.2
- Rattus norvegicus (rat): Chmp1b2, Chmp1a, Chmp1b
- Danio rerio (zebrafish): chmp1b, chmp1a
- Schizosaccharomyces pombe (fission yeast): did2
- Oryza sativa japonica (Japanese rice): CHMP1

## References
- Lottridge JM et al. Vta1p and Vps46p regulate the membrane association and ATPase activity of Vps4p at the yeast multivesicular body. Proc Natl Acad Sci U S A 103:6202-7 (2006) doi:10.1073/pnas.0601712103
- Stauffer DR et al. CHMP1 is a novel nuclear matrix protein affecting chromatin structure and cell-cycle progression. J Cell Sci 114:2383-93 (2001)
